catechol degradation to β-ketoadipate

Organisms with evidence: Pseudomonas putida, Pseudomonas reinekei, Cupriavidus pinatubonensis JMP134
Source: MetaCyc

Reaction steps:
1. catechol + oxygen => 2 H+ + cis,cis-muconate (EC 1.13.11.1; CATECHOL-12-DIOXYGENASE-RXN)
   enzyme: catechol 1,2-dioxygenase [Pseudomonas putida], encoded by catA (Q9AEQ0)
   enzyme: catechol-1,2-dioxygenase [Pseudomonas reinekei], encoded by catA (A0F0B5)
   enzyme: catechol 1,2-dioxygenase [Pseudomonas reinekei], encoded by salD (Q0VH42)
2. H+ + cis,cis-muconate => (+)-muconolactone (EC 5.5.1.1; MUCONATE-CYCLOISOMERASE-RXN)
   enzyme: (+)-muconolactone cycloisomerase [Pseudomonas reinekei], encoded by salC (Q4KPK2)
   enzyme: 2,5-dihydro-5-oxofuran-2-acetate lyase (decyclizing), gene not recorded (protein chloromuconate cycloisomerase subunit)
   enzyme: muconate cycloisomerase [Pseudomonas reinekei], encoded by catB (A0F0B3), salC (Q4KPK2)
   enzyme: muconate cycloisomerase [Pseudomonas putida], encoded by catB (P08310); cofactors: Mn2+
3. (+)-muconolactone => (4,5-dihydro-5-oxofuran-2-yl)-acetate (EC 5.3.3.4; MUCONOLACTONE-DELTA-ISOMERASE-RXN)
   enzyme: muconolactone isomerase [Ralstonia eutropha], encoded by catC (Reut_A1690)
   enzyme: muconolactone isomerase [Pseudomonas putida], encoded by catC (P00948)
   enzyme: muconolactone isomerase [Pseudomonas reinekei], encoded by catC (A0F0B4)
4. H2O + (4,5-dihydro-5-oxofuran-2-yl)-acetate => H+ + 3-oxoadipate (EC 3.1.1.24; 3-OXOADIPATE-ENOL-LACTONASE-RXN)
   enzyme: β-ketoadipate enol-lactone hydrolase [Pseudomonas putida], encoded by pcaD (Q88N36)

Genes (6): catA, salD, salC, catB, catC, pcaD

Identifier: CATECHOL-ORTHO-CLEAVAGE-PWY
Synonyms: catechol degradation to β-ketoadipate; catechol degradation, ortho-cleavage
Pathway class: Catechol Degradation
Part of: superpathway of aromatic compound degradation via 3-oxoadipate; catechol degradation III (ortho-cleavage pathway); aromatic compounds degradation via beta-ketoadipate; superpathway of salicylate degradation; mandelate degradation to acetyl-CoA
Linked pathways: 3-oxoadipate -> 3-oxoadipate degradation
Expected taxonomic range: Pseudomonadota; Actinobacteria
Key reactions: catechol 1,2-dioxygenase
